Bidirectional crosstalk between endoplasmic reticulum stress and lipid metabolism in cancer cells
Bidirectional crosstalk between ER stress and lipid metabolism: From proteostasis to tumor adaptation. Yueling Wu, et al. Cell Death Discov. 2026;12(NA). PMC12827278, F3

This figure depicts the reciprocal regulation between ER stress and lipid metabolism in tumors. UPR signaling promotes lipid biosynthesis and remodeling via PERK–ATF4–SREBP1, IRE1–XBP1s, and ATF6-mediated pathways. These include upregulation of fatty acid and cholesterol synthesis, lipid droplet formation, and adaptation to metabolic stress. In parallel, chronic ER stress activates the ER-anchored transcription factor NFE2L1, which restores proteasome function and senses cholesterol overload within the ER membrane to maintain proteostasis and lipid homeostasis. Conversely, lipid imbalance—such as saturated fatty acid overload or cholesterol accumulation—disrupts ER membrane properties and calcium homeostasis, triggering or exacerbating ER stress. Lipid droplets buffer lipotoxicity and mitigate oxidative stress, serving as protective compartments. This bidirectional loop supports tumor survival, metabolic plasticity, and therapeutic resistance

Text mining of the figure suggests these Homo sapiens genes: ATF6, NFE2L1, GRP, EIF2A, ATF4, PPARA, XBP1, INSIG1, HMGCR, TG, FASN, ACLY, FITM2
